EC 5.6.2.1: DNA topoisomerase (BRENDA) (part 15 of 16)
Reaction: ATP-independent breakage of single-stranded DNA, followed by passage and rejoining

Protein in Streptomyces coelicolor: studied in [Bao 2004]; topoisomerase I, TopA, is the only topoisomerase I homologue in the organism [Szafran 2013]
Substrates and products in Streptomyces coelicolor: enzyme exhibits highly efficient reverse transcriptase activity in addition to their predicted functions [Bao 2004]; substrate is pUC19 plasmid DNA, and for supercoiling assay substrate pWHM3 plasmid DNA [Szafran 2013]
Function in Streptomyces coelicolor: malfunction (the enzyme depletion inhibits growth, blocks sporulation, and affects septation and chromosome condensation. But sporulation in the TopA-depleted strain can be partially restored by deletion of parB. Depletion of the TopA protein affects the secondary metabolism of Streptomyces coelicolor, leading to overproduction of actinorhodin) [Szafran 2013]; physiological function (topoisomerase I is recruited to ParB complexes and is required for proper chromosome organization during Streptomyces coelicolor sporulation, overview) [Szafran 2013]
Localisation in Streptomyces coelicolor: nucleus [Szafran 2013]
Source tissue in Streptomyces coelicolor: hypha (aerial) [Szafran 2013]
Variants in Streptomyces coelicolor: TopA depletion in strains PS01 (wild-type background) and PS03 (-parB background). TopA depletion in the -parB background (PS03) leads to a decrease in chromosome segregation abnormalities with 8.9% anucleate prespores compared to that in the parB deletion strain J3305, with 19.5% anucleate prespores [Szafran 2013]
pH optimum in Streptomyces coelicolor: 8.1 (assay at) [Szafran 2013]
Temperature optimum in Streptomyces coelicolor: 37 °C (assay at) [Szafran 2013]
Cloning in Streptomyces coelicolor: gene topA, expression fo His-tagged enzyme under the control of a modified pET28 Plac promoter in Escherichia coli strain BL21 [Szafran 2013]
Purification in Streptomyces coelicolor: recombinant His-tagged enzyme from Escherichia coli strain BL21 by nickel affinity chromatography and gel filtration [Szafran 2013]
Names used in Streptomyces coelicolor: DNA topoisomerase I [Bao 2004]; TopA [Bao 2004, Szafran 2013]; Topoisomerase I [Szafran 2013]

Protein in Acanthamoeba polyphaga Mimivirus: a parasite of Acanthamoeba polyphaga [Benarroch 2006]
Variants in Acanthamoeba polyphaga Mimivirus: H285A (display a low level of supercoil relaxation. Slow the rate of cleavage by a factor of 60 compared to the wild-type) [Benarroch 2006]; conclude that the active sites of MimiTopIB and vaccinia TopIB are composed of similar functional groups [Benarroch 2006]; R135A (form no detectable protein-DNA adduct during a 24 h incubation with the suicide substrate. The failure of this protein to relax supercoiled DNA is probably attributable to its inability to perform transesterification chemistry) [Benarroch 2006]; R241A (form no detectable protein-DNA adduct during a 24 h incubation with the suicide substrate. The failure of this protein to relax supercoiled DNA is probably attributable to its inability to perform transesterification chemistry) [Benarroch 2006]; Y294A (form no detectable protein-DNA adduct during a 24 h incubation with the suicide substrate. The failure of this protein to relax supercoiled DNA is probably attributable to its inability to perform transesterification chemistry) [Benarroch 2006]
Subunits in Acanthamoeba polyphaga Mimivirus: monomer (The sedimentation results are consistent with MimiTopIB being a monomer in solution, although the prospect that MimiTopIB is an asymmetrically shaped homodimer cannot excluded) [Benarroch 2006]
Molecular weight in Acanthamoeba polyphaga Mimivirus: 37000 Da (SDS-PAGE) [Benarroch 2006]
pH optimum in Acanthamoeba polyphaga Mimivirus: 7.5 (assay at) [Benarroch 2006]
pH range in Acanthamoeba polyphaga Mimivirus: 5.5-9 (relaxes DNA over a broad pH range) [Benarroch 2006]
Temperature optimum in Acanthamoeba polyphaga Mimivirus: 37 °C (assay at) [Benarroch 2006]
Cloning in Acanthamoeba polyphaga Mimivirus: expressed in Escherichia coli BL21(DE3)-RIL [Benarroch 2006]
Purification in Acanthamoeba polyphaga Mimivirus: from a soluble bacterial lysate by Ni2+-agarose chromatography [Benarroch 2006]
Names used in Acanthamoeba polyphaga Mimivirus: DNA topoisomerase IB [Benarroch 2006]; MimiTopIB [Benarroch 2006]; TopIB [Benarroch 2006]

Protein in Thermotoga maritima: topA (P46799) [Hansen 2006, Viard 2001]
Substrates and products in Thermotoga maritima: DNA -> ? (the enzyme exhibits a very high DNA relaxing activity. Strong preference for a cytosine at position -4 of the cleavage) [Viard 2001]
Metals and ions in Thermotoga maritima: zinc binding is not required for DNA relaxation activity [Viard 2001]
Variants in Thermotoga maritima: C559A/C561A (no detectable zinc is bound to the mutant enzyme and its fluorescence properties are modified, suggesting a change of conformation in the protein lacking zinc. GThe mutant enzyme exhibits an activity similar to that of the wild-type enzyme with the same optimal temperature for activity. Thermostability is not affected by the mutation. Decatenase activity of wild type and C559A/C561A mutant enzymes shows no significant difference. Cleavage positions obtained with the C559A/C561A mutant is similar to those observed with the wild type enzyme. Preference for cytosine at position -4 is retained, and cleavage intensities are comparable) [Viard 2001]; Y288F (totally inactive protein) [Viard 2001]
Subunits in Thermotoga maritima: x * 76000, SDS-PAGE [Viard 2001]
pH optimum in Thermotoga maritima: 8 (assay at) [Viard 2001]
Temperature optimum in Thermotoga maritima: 50 °C (assay at) [Viard 2001]; 70-75 °C [Viard 2001]
Thermal stability in Thermotoga maritima: 80 °C (both wild type and C559A/C561A mutant enzymes remain fully active after 30 min) [Viard 2001]
Crystal structure in Thermotoga maritima: crystallization experiments are performed at 18°C using hanging-drop vapour diffusion method with O-(2-aminopropyl)-O'-(2-methoxyethyl)polypropylene glycol 500 as precipitant. Crystal structure of the full length enzyme is determined at 1.7 A resolution [Hansen 2006]
Cloning in Thermotoga maritima: overexpressed in Escherichia coli [Viard 2001]
Purification in Thermotoga maritima: wild-type enzyme and mutant enzymes Y288F and C559A/C561A [Viard 2001]
Names used in Thermotoga maritima: TopA [Hansen 2006]; Topoisomerase I [Hansen 2006, Viard 2001]

Protein in Ophiorrhiza japonica: camptothecin non producing plant [Sirikantaramas 2008]
Activators (+) in Ophiorrhiza japonica: D-galactose [Sirikantaramas 2008]; D-glucose [Sirikantaramas 2008]
Inhibitors (-) in Ophiorrhiza japonica: camptothecin [Sirikantaramas 2008]
Source tissue in Ophiorrhiza japonica: leaf (young) [Sirikantaramas 2008]
Variants in Ophiorrhiza japonica: I420V (prepared by PCR-based mutagenesis) [Sirikantaramas 2008]; L530I (prepared by PCR-based mutagenesis) [Sirikantaramas 2008]; N421K (prepared by PCR-based mutagenesis) [Sirikantaramas 2008]; N722S (prepared by PCR-based mutagenesis) [Sirikantaramas 2008]
Cloning in Ophiorrhiza japonica: expressed in Saccharomyces cerevisiae [Sirikantaramas 2008]
Application in Ophiorrhiza japonica: drug development (comparison of the target sites in plants exploited for obtaining additional information on drug-target interaction and for designing advanced drugs to prevent resistance in cancer cells and combat drug resistance) [Sirikantaramas 2008]
Names used in Ophiorrhiza japonica: OjTop1 [Sirikantaramas 2008]; Top1 [Sirikantaramas 2008]; Topoisomerase I [Sirikantaramas 2008]

Protein in Drosophila sp. (in: flies): Drosophila melanogaster [Javaherian 1982]; studied in [Gellert 1981]
Natural substrates and products in Drosophila sp. (in: flies): enzyme controls the topological state of DNA [Gellert 1981]
Substrates and products in Drosophila sp. (in: flies): supercoiled DNA -> relaxed closed circular DNA (relaxation) [Javaherian 1982, Gellert 1981]; supercoiled DNA -> relaxed closed circular DNA (positive and negative supercoiled DNA) [Javaherian 1982, Gellert 1981]; supercoiled DNA -> relaxed closed circular DNA (pBR322 DNA) [Javaherian 1982]
Localisation in Drosophila sp. (in: flies): nucleus [Javaherian 1982, Gellert 1981]
Source tissue in Drosophila sp. (in: flies): embryo [Javaherian 1982, Gellert 1981]; egg [Gellert 1981]
Subunits in Drosophila sp. (in: flies): x * 135000, SDS-PAGE [Javaherian 1982]
Molecular weight in Drosophila sp. (in: flies): 135000 Da (x * 135000, SDS-PAGE) [Javaherian 1982]
Storage in Drosophila sp. (in: flies): -20°C, stable for a few months [Javaherian 1982]

Protein in Nicotiana tabacum: var. xanthi [Heath-Pagliuso 1990]
Substrates and products in Nicotiana tabacum: supercoiled DNA -> relaxed closed circular DNA (relaxation) [Heath-Pagliuso 1990]; supercoiled DNA -> relaxed closed circular DNA (positive and negative supercoiled DNA) [Heath-Pagliuso 1990]; supercoiled DNA -> relaxed closed circular DNA (negatively supercoiled plasmid DNA) [Heath-Pagliuso 1990]
Metals and ions in Nicotiana tabacum: Ca2+ (CaCl2 significantly enhances activity) [Heath-Pagliuso 1990]; Mg2+ (MgCl2 significantly enhances activity) [Heath-Pagliuso 1990]
Inhibitors (-) in Nicotiana tabacum: EDTA [Heath-Pagliuso 1990]
Source tissue in Nicotiana tabacum: cell suspension culture [Heath-Pagliuso 1990]
Subunits in Nicotiana tabacum: x * 30000, SDS-PAGE, may exist as a multimeric protein in the native state [Heath-Pagliuso 1990]
Molecular weight in Nicotiana tabacum: 30000 Da (x * 30000, SDS-PAGE, may exist as a multimeric protein in the native state) [Heath-Pagliuso 1990]
Temperature optimum in Nicotiana tabacum: 30-37 °C [Heath-Pagliuso 1990]
Storage in Nicotiana tabacum: -70°C, 50 mM Tris-HCl, pH 7.8, 10 mM 2-mercaptoethanol, 0.5 mM dithiothreitol, 0.5 mM PMSF, 15% glycerol, stable for at least 6 months [Heath-Pagliuso 1990]

Protein in Alcaligenes sp.: studied in [Ichishima 1985]
Substrates and products in Alcaligenes sp.: supercoiled DNA -> relaxed closed circular DNA (removes superhelical turns from a negatively twisted DNA, no effect on positive superhelical turns) [Ichishima 1985]; supercoiled DNA -> relaxed closed circular DNA (relaxation) [Ichishima 1985]
Metals and ions in Alcaligenes sp.: Ca2+ (Mg2+ or Ca2+ required) [Ichishima 1985]; Mg2+ (optimal concentration is about 5 mM) [Ichishima 1985]; Mg2+ (Mg2+ or Ca2+ required) [Ichishima 1985]
Inhibitors (-) in Alcaligenes sp.: Ethidium bromide [Ichishima 1985]
pH optimum in Alcaligenes sp.: 8.5-10 [Ichishima 1985]
Thermal stability in Alcaligenes sp.: 45 °C (pH 7.5, 10 min, stable) [Ichishima 1985]; 60 °C (pH 7.5, 10 min, complete inactivation) [Ichishima 1985]
Purification in Alcaligenes sp.: partial [Ichishima 1985]

Protein in Zea mays: Top1 (C6KE75) (inbred line Mo17, gene Top1) [Wang 2010b]
Localisation in Zea mays: nucleus [Wang 2010b]
Source tissue in Zea mays: anther [Wang 2010b]; endosperm [Wang 2010b]; leaf [Wang 2010b]; meristem [Wang 2010b]; Top1 is expressed constitutively in all tissues and organs examined, with higher transcript levels in meristems, endosperm and anther [Wang 2010b]
Subunits in Zea mays: three-dimensional structure model, overview [Wang 2010b]
Cloning in Zea mays: gene Top1, DNA and amino acid sequence determination and analysis, promoter sequence analysis, genetic structure, sequence comparisons, expression pattern analysis using MPSS method [Wang 2010b]
Names used in Zea mays: DNA topoisomerase I [Wang 2010b]; Top1 [Wang 2010b]

Protein in Trypanosoma equiperdum: studied in [Riou 1986]
Substrates and products in Trypanosoma equiperdum: supercoiled DNA -> relaxed closed circular DNA (relaxation) [Riou 1986]
Inhibitors (-) in Trypanosoma equiperdum: 9-Hydroxyellipticine [Riou 1986]; Acriflavine [Riou 1986]; Berenil [Riou 1986]; Clorobiocin [Riou 1986]; coumermycin (coumermycin A2) [Riou 1986]; ellipticine [Riou 1986]; Hydroxystilbamidine [Riou 1986]; Lampit [Riou 1986]

Protein in Deinococcus radiodurans: studied in [Patel 2010]
Substrates and products in Deinococcus radiodurans: substrate is supercoiled pUC19 plasmid DNA. The enzyme contains a secondary DNA binding site located on the surface of the C-terminal domain, site architecture, overview. DNA binding mechanism and implications for TopIB-mediated DNA synapsis, modelling, detailed overview [Patel 2010]
Metals and ions in Deinococcus radiodurans: Mg2+ (required) [Patel 2010]
Function in Deinococcus radiodurans: enzyme model showing that the second site capture might account for DNA crossover binding, nucleation of DNA synapsis, and plectonemic supercoiling within the synaptic filament in TopIB enzyme with both DNA sites filled, overview [Patel 2010]
Subunits in Deinococcus radiodurans: the DraTopIB 139GSDIYARQHK148 peptide forms a well-ordered alpha-helix that mimics the specificity helix of poxvirus TopIB, comparison of structures of DraTopIB and poxvirus TopIB, overview. Several mechanisms might exist to trigger the folding of the specificity heli [Patel 2010]
pH optimum in Deinococcus radiodurans: 7.5 (assay at) [Patel 2010]
Temperature optimum in Deinococcus radiodurans: 37 °C (assay at) [Patel 2010]
Crystal structure in Deinococcus radiodurans: purified DraTopIB enzyme in a complex with 12-bp duplex DNA, hanging drop vapor diffusion method, from 30% PEG 400 w/v, 0.1 M sodium acetate, pH 4.5, 0.2 M calcium chloride, X-ray diffraction structure determination and analysis, molecular replacement [Patel 2010]
Names used in Deinococcus radiodurans: TopIB [Patel 2010]; topoisomerase IB [Patel 2010]

Protein in Desulfurococcus amylolyticus: studied in [Slesarev 1991]
Substrates and products in Desulfurococcus amylolyticus: DNA -> ? (specific for single-stranded DNA, the enzyme drives extensive unwinding of closed circular DNA at high temperature. At 60-80°C it relaxes negatively but not positively supercoiled DNA. At 95°C, the enzyme unwinds both positively and negatively supercoiled substrates and produces extensively unwound form I* and I** DNA) [Slesarev 1991]
Metals and ions in Desulfurococcus amylolyticus: Mg2+ (absolutely requires Mg2+ for activity) [Slesarev 1991]
Inhibitors (-) in Desulfurococcus amylolyticus: single-stranded M13 DNA (inhibits relation of negatively supercoiled DNA at 60-80°C) [Slesarev 1991]
Subunits in Desulfurococcus amylolyticus: monomer (1 * 108000, electrophoresis under denaturing conditions) [Slesarev 1991]
Molecular weight in Desulfurococcus amylolyticus: 108000 Da (gel filtration) [Slesarev 1991]
pH optimum in Desulfurococcus amylolyticus: 8 (assay at) [Slesarev 1991]
Temperature optimum in Desulfurococcus amylolyticus: 25 °C (assay at) [Slesarev 1991]
Names used in Desulfurococcus amylolyticus: ATP-independent type I topoisomerase [Slesarev 1991]; Dam DNA topoisomerase III [Slesarev 1991]

Protein in Artemia franciscana: studied in [Badaracco 1992]
Substrates and products in Artemia franciscana: supercoiled DNA -> relaxed closed circular DNA (relaxation) [Badaracco 1992]; supercoiled DNA -> relaxed closed circular DNA (positive and negative supercoiled DNA) [Badaracco 1992]; supercoiled DNA -> relaxed closed circular DNA (ColE1 DNA) [Badaracco 1992]
Metals and ions in Artemia franciscana: Mg2+ (no requirement for a divalent cation, stimulation in presence of 10 mM MgCl2) [Badaracco 1992]; Na+ (maximal activity in presence of 150 mM NaCl) [Badaracco 1992]
Inhibitors (-) in Artemia franciscana: camptothecins [Badaracco 1992]
Subunits in Artemia franciscana: monomer (1 * 63000, SDS-PAGE. The purified 63000 MW protein is a proteolytic fragment of a protein with a molecular mass of 100000) [Badaracco 1992]
Molecular weight in Artemia franciscana: 63000 Da (1 * 63000, SDS-PAGE. The purified 63000 MW protein is a proteolytic fragment of a protein with a molecular mass of 100000) [Badaracco 1992]

Protein in Crithidia fasciculata: studied in [Melendy 1987]
Substrates and products in Crithidia fasciculata: supercoiled DNA -> relaxed closed circular DNA (relaxation) [Melendy 1987]
Metals and ions in Crithidia fasciculata: Mg2+ (no requirement for divalent cation but 10fold to 20fold stimulation by the presence of MgCl2) [Melendy 1987]
Inhibitors (-) in Crithidia fasciculata: Berenil [Melendy 1987]; Ethidium bromide [Melendy 1987]; NEM [Melendy 1987]
Localisation in Crithidia fasciculata: nucleus [Melendy 1987]
Subunits in Crithidia fasciculata: monomer (1 * 79000, SDS-PAGE) [Melendy 1987]
Molecular weight in Crithidia fasciculata: 79000 Da (glycerol density gradient sedimentation) [Melendy 1987]

Protein in Ophiorrhiza liukiuensis: camptothecin producing plant has Top1s with point mutations that confer resistance to camptothecin, suggesting the effect of an endogenous toxic metabolite on the evolution of the target cellular component [Sirikantaramas 2008]
Activators (+) in Ophiorrhiza liukiuensis: D-galactose [Sirikantaramas 2008]; D-glucose [Sirikantaramas 2008]
Inhibitors (-) in Ophiorrhiza liukiuensis: camptothecin [Sirikantaramas 2008]
Source tissue in Ophiorrhiza liukiuensis: hairy root [Sirikantaramas 2008]
Application in Ophiorrhiza liukiuensis: drug development (comparison of the target sites in plants exploited for obtaining additional information on drug-target interaction and for designing advanced drugs to prevent resistance in cancer cells and combat drug resistance) [Sirikantaramas 2008]
Names used in Ophiorrhiza liukiuensis: OlTop1 [Sirikantaramas 2008]; Top1 [Sirikantaramas 2008]; Topoisomerase I [Sirikantaramas 2008]

Protein in Nothapodytes nimmoniana: A0A097ZNA3 [Sirikantaramas 2015]
Inhibitors (-) in Nothapodytes nimmoniana: camptothecin [Sirikantaramas 2015]; isorauhimbinic acid [Sirikantaramas 2015]; topotecan [Sirikantaramas 2015]; yohimbinic acid [Sirikantaramas 2015]
Source tissue in Nothapodytes nimmoniana: leaf [Sirikantaramas 2015]
Cloning in Nothapodytes nimmoniana: expressed in Saccharomyces cerevisiae strain RS190 [Sirikantaramas 2015]
Names used in Nothapodytes nimmoniana: DNA topoisomerase I [Sirikantaramas 2015]; Top1 [Sirikantaramas 2015]

Protein in Catharanthus roseus: camptothecin non producing plant [Sirikantaramas 2008]
Inhibitors (-) in Catharanthus roseus: camptothecin [Sirikantaramas 2008]
Source tissue in Catharanthus roseus: leaf (young) [Sirikantaramas 2008]
Cloning in Catharanthus roseus: expressed in Saccharomyces cerevisiae [Sirikantaramas 2008]
Application in Catharanthus roseus: drug development (comparison of the target sites in plants exploited for obtaining additional information on drug-target interaction and for designing advanced drugs to prevent resistance in cancer cells and combat drug resistance) [Sirikantaramas 2008]
Names used in Catharanthus roseus: CrTop1 [Sirikantaramas 2008]; Top1 [Sirikantaramas 2008]; Topoisomerase I [Sirikantaramas 2008]

Protein in Variola virus: studied in [Osheroff 2006]
Inhibitors (-) in Variola virus: Poxviridae topoisomerase IB is insensitive to camptothecin. Because Poxviridae topoisomerase IB is not essential for the viral life cycle, the preferred strategy would be to develop agents that act as topoisomerase poisons rather than catalytic inhibitors. By trapping the cleavage complex, drug treatment could either fragment the viral genome or block early transcription by placing a covalently attached protein in the path of RNA polymerase. High-throughput screen identified nineteen compounds with activity against vaccinia topoisomerase IB with IC50 values in the low micromolar range and displayed no inhibition of human topoisomerase IB [Osheroff 2006]
Molecular weight in Variola virus: 32000 Da (poxviridae topoisomerase smallest known topoisomerase, maintains higher levels of covalent enzyme-cleaved DNA intermediates during its catalytic cycle than the eukaryotic type IB enzyme. Poxviridae topoisomerase is refractory to the drug camptothecin. Poxviridae topoisomerase IB is highly sequence specific. Crystal structure of the non-covalent variola topoisomerase IBDNA complex and that of the covalent enzymeDNA cleavage complex are known. These structures provide an explanation for some of the unique features of Poxviridae topoisomerase IB. Crystal structures of the variola and human topoisomerase IB-DNA cleavage complexes compared) [Osheroff 2006]
Crystal structure in Variola virus: crystal structure of the non-covalent variola topoisomerase IBDNA complex and that of the covalent enzymeDNA cleavage complex are known. These structures provide an explanation for some of the unique features of Poxviridae topoisomerase IB. Crystal structures of the variola and human topoisomerase IB-DNA cleavage complexes compared [Osheroff 2006]
Application in Variola virus: pharmacology (The structure of the variola topoisomerase IBDNA cleavage complex, together with the unique biochemical features of the enzyme, provides a starting point for the rational design of antismallpox therapeutics) [Osheroff 2006]
Names used in Variola virus: Poxviridae topoisomerase IB [Osheroff 2006]; variola topoisomerase IB (type IB) [Osheroff 2006]

Protein in Rabbit fibroma virus: studied in [Andersen 1996]
Natural substrates and products in Rabbit fibroma virus: enzyme controls the topological state of DNA [Andersen 1996]
Substrates and products in Rabbit fibroma virus: supercoiled DNA -> relaxed closed circular DNA (rather weak sequence specificity) [Andersen 1996]; supercoiled DNA -> relaxed closed circular DNA (single-strand of DNA double helix) [Andersen 1996]; supercoiled DNA -> relaxed closed circular DNA (relaxation) [Andersen 1996]
Metals and ions in Rabbit fibroma virus: Mg2+ (no requirement for Mg2+) [Andersen 1996]

Protein in Caenorhabditis elegans: top-3A (O61660) [Kim 2000]
Natural substrates and products in Caenorhabditis elegans: when enzyme expression is interfered with by a cognate double-stranded RNA injection, pleiotropic phenotypes with abnormalities in germ cell proliferation, oogenesis and embryogenesis appeare [Kim 2000]
Substrates and products in Caenorhabditis elegans: negatively supercoiled DNA -> ? [Kim 2000]
Temperature optimum in Caenorhabditis elegans: 52-57 °C (removal of negative DNA supercoils) [Kim 2000]
Cloning in Caenorhabditis elegans: full-length cDNA, expression in Escherichia coli [Kim 2000]
Names used in Caenorhabditis elegans: DNA topoisomerase IIIalpha [Kim 2000]

Protein in Mycobacterium tuberculosis H37Rv: topA (P9WG49) (gene MtbTopA or Rv3646) [Yang 2011]; topA (P9WG49) [Garcia 2018]
Natural substrates and products in Mycobacterium tuberculosis H37Rv: the mycobacterial topoisomerase I physically interacts with its ribokinase both in vitro and in vivo with opposite effects on their respective function, overview. Interaction analysis, overview [Yang 2011]
Substrates and products in Mycobacterium tuberculosis H37Rv: substrate is supercoiled plasmid DNA [Yang 2011]; 5'-biotin-labeled 32-mer oligonucleotide -> ? (for the cleavage assay, a 5'-biotin-labeled 32-mer oligonucleotide (5'-CAGTGAGCGAGCTTCCGCTTGACATCCCAATA-3'), which contains the strong topoisomerase site of mycobacterial TopoI, is used as substrate leading to a 19-mer product) [Garcia 2018]; supercoiled plasmid pBR322 -> ? (relaxation reaction in vitro) [Garcia 2018]

Protein in Bacteria: studied in [Sutcliffe 1989]
Natural substrates and products in Bacteria: topoisomerase I works in concert with topoisomerase II to modulate the level of DNA supercoiling [Sutcliffe 1989]
Substrates and products in Bacteria: supercoiled DNA -> relaxed closed circular DNA (relaxation) [Sutcliffe 1989]; supercoiled DNA -> relaxed closed circular DNA (specific for negatively supercoiled DNA, no activity with positively supercoiled DNA) [Sutcliffe 1989]
Metals and ions in Bacteria: Mg2+ (required) [Sutcliffe 1989]

Protein in Pisum sativum: studied in [Chiatante 1991]
Substrates and products in Pisum sativum: supercoiled DNA -> relaxed closed circular DNA (relaxation) [Chiatante 1991]; supercoiled DNA -> relaxed closed circular DNA (pBR322 DNA) [Chiatante 1991]
Localisation in Pisum sativum: nucleus [Chiatante 1991]
Source tissue in Pisum sativum: seedling [Chiatante 1991]

Protein in Anas platyrhynchos: studied in [Gellert 1981]
Natural substrates and products in Anas platyrhynchos: enzyme controls the topological state of DNA [Gellert 1981]
Substrates and products in Anas platyrhynchos: supercoiled DNA -> relaxed closed circular DNA (relaxation) [Gellert 1981]
Source tissue in Anas platyrhynchos: erythrocyte [Gellert 1981]

Protein in Echinoidea: studied in [Gellert 1981]
Natural substrates and products in Echinoidea: enzyme controls the topological state of DNA [Gellert 1981]
Substrates and products in Echinoidea: supercoiled DNA -> relaxed closed circular DNA (relaxation) [Gellert 1981]
Source tissue in Echinoidea: egg [Gellert 1981]

Protein in salmon: studied in [Gellert 1981]
Natural substrates and products in salmon: enzyme controls the topological state of DNA [Gellert 1981]
Substrates and products in salmon: supercoiled DNA -> relaxed closed circular DNA (relaxation) [Gellert 1981]
Source tissue in salmon: testis [Gellert 1981]

Protein in Xenopus laevis: in Ref. 21 steht nur Xenopus sp. [Gellert 1981]
Natural substrates and products in Xenopus laevis: enzyme controls the topological state of DNA [Gellert 1981]
Substrates and products in Xenopus laevis: supercoiled DNA -> relaxed closed circular DNA (relaxation) [Gellert 1981]
Localisation in Xenopus laevis: nucleus (associated with chromatin) [Gellert 1981]

Protein in Leishmania major: studied in [Reguera 2006]
Inhibitors (-) in Leishmania major: MJ-III-65 (indenoisoquinoline analogue) [Reguera 2006]
Application in Leishmania major: drug development (DNA topoisomerase I is a potential target for chemotherapy) [Reguera 2006]
Names used in Leishmania major: DNA topoisomerase I [Reguera 2006]

Protein in Trypanosoma congolense: studied in [Reguera 2006]
Inhibitors (-) in Trypanosoma congolense: Berberine (is a polyheterocyclic class I topoisomerase inhibitor with a structure resembling the intercalant drug benzo[a]acridine. Several berberine analogues tested) [Reguera 2006]
Application in Trypanosoma congolense: drug development (DNA topoisomerase I is a potential target for chemotherapy) [Reguera 2006]
Names used in Trypanosoma congolense: DNA topoisomerase I [Reguera 2006]

Protein in Sulfolobus islandicus: SiRe_1176 (F0NEW3) (E233, spontaneous uracil-auxotrophic mutant derived from Sulfolobus islandicus Rey15A) [Li 2011]
Function in Sulfolobus islandicus: malfunction (topA deletion mutant strain DELTAtopA grows more slowly than the wild-type strain. The doubling time of the mutant is 11.9 h, as compared to 7.4 h for the wild-type strain, when both strains are grown in the rich medium at 75°C. The enzyme may not serve a critical role in the adaptation of thermophilic archaea to growth at high temperature) [Li 2011]
Names used in Sulfolobus islandicus: SiRe_1176 (locus name) [Li 2011]; topoisomerase III [Li 2011]

References:
[Javaherian 1982] Javaherian, K.; Tse, Y.C.; Vega, J. Drosophila topoisomerase I: isolation, purification and characterization (1982), Nucleic Acids Res., 10, 6945-6955.
[Ichishima 1985] Ichishima, E.; Yoshida, T.; Habuka, N.; Takeuchi, M.; Arai, T. Mode of action of DNA topoisomerase I from Alcaligenes sp. (1985), Biochim. Biophys. Acta, 826, 81-86.
[Riou 1986] Riou, G.; Douc-Rasy, S.; Kayser, A. Inhibitors of trypanosome topoisomerases (1986), Biochem. Soc. Trans., 14, 496-499.
[Gellert 1981] Gellert, M. DNA topoisomerases (1981), Annu. Rev. Biochem., 50, 879-910.
[Andersen 1996] Andersen, A.H.; Bendixen, C.; Westergaard, O. DNA topoisomerases (1996), DNA Replication in eucaryotic cells, Cold Spring Harbor Laboratory Press, , 587-617.
[Sutcliffe 1989] Sutcliffe, J.A.; Gootz, T.D.; Barrett, J.F. Biochemical characteristics and physiological significance of major DNA topoisomerases (1989), Antimicrob. Agents Chemother., 33, 2027-2033.
[Badaracco 1992] Badaracco, G.; Landsberger, N.; Benfante, R. Purification and characterization of a proteolytic active fragment of DNA topoisomerase I from the brine shrimp, Artemia franciscana (Crustacea anostraca) (1992), Biochem. J., 282, 249-254.
[Melendy 1987] Melendy, T.; Ray, D.S. Purification and nuclear localization of a type I topoisomerase from Crithidia fasciculata (1987), Mol. Biochem. Parasitol., 24, 215-225.
[Heath-Pagliuso 1990] Heath-Pagliuso, S.; Cole, A.D.; Kmiec, E.B. Purification and characterization of a type-I topoisomerase from cultured tobacco cells (1990), Plant Physiol., 94, 599-606.
[Chiatante 1991] Chiatante, D.; Bryant, J.A.; Fitchett, P. DNA topoisomerase in nuclei purified from root meristem of Pisum sativum (1991), J. Exp. Bot., 42, 813-820.
[Kim 2000] Kim, Y.C.; Lee, J.; Koo, H.S. Functional characterization of Caenorhabditis elegans DNA topoisomerase IIIalpha (2000), Nucleic Acids Res., 28, 2012-2017.
[Bao 2004] Bao, K.; Cohen, S.N. Reverse transcriptase activity innate to DNA polymerase I and DNA topoisomerase I proteins of Streptomyces telomere complex (2004), Proc. Natl. Acad. Sci. USA, 101, 14361-14366.
[Reguera 2006] Reguera, R.M.; Redondo, C.M.; Gutierrez de Prado, R.; Perez-Pertejo, Y.; Balana-Fouce, R. DNA topoisomerase I from parasitic protozoa: a potential target for chemotherapy (2006), Biochim. Biophys. Acta, 1759, 117-131.
[Benarroch 2006] Benarroch, D.; Claverie, J.; Raoult, D.; Shuman, S. Characterization of mimivirus DNA topoisomerase IB suggests horizontal gene transfer between eukaryal viruses and bacteria (2006), J. Virol., 80, 314-321.
[Osheroff 2006] Osheroff, N. Unraveling the structure of the variola topoisomerase IB-DNA complex: a possible new twist on smallpox therapy (2006), Mol. Interv., 6, 245-248.
[Sirikantaramas 2008] Sirikantaramas, S.; Yamazaki, M.; Saito, K. Mutations in topoisomerase I as a self-resistance mechanism coevolved with the production of the anticancer alkaloid camptothecin in plants (2008), Proc. Natl. Acad. Sci. USA, 105, 6782-6786.
[Wang 2010b] Wang, Y.; Deng, D.; Bian, Y.; Xie, Q.; Lv, Y. Cloning and characterization of DNA topoisomerase I gene Top1 from maize (Zea mays L.) (2010), Plant Sci., 178, 47-54.
[Yang 2011] Yang, Q.; Liu, Y.; Huang, F.; He, Z.G. Physical and functional interaction between D-ribokinase and topoisomerase I has opposite effects on their respective activity in Mycobacterium smegmatis and Mycobacterium tuberculosis (2011), Arch. Biochem. Biophys., 512, 135-142.
[Patel 2010] Patel, A.; Yakovleva, L.; Shuman, S.; Mondragon, A. Crystal structure of a bacterial topoisomerase IB in complex with DNA reveals a secondary DNA binding site (2010), Structure, 18, 725-733.
[Szafran 2013] Szafran, M.; Skut, P.; Ditkowski, B.; Ginda, K.; Chandra, G.; Zakrzewska-Czerwinska, J.; Jakimowicz, D. Topoisomerase I (TopA) is recruited to ParB complexes and is required for proper chromosome organization during Streptomyces coelicolor sporulation (2013), J. Bacteriol., 195, 4445-4455.
[Slesarev 1991] Slesarev, A.I.; Zaitzev, D.A.; Kopylov, V.M.; Stetter, K.O.; Kozyavkin, S.A. DNA topoisomerase III from extremely thermophilic archaebacteria. ATP-independent type I topoisomerase from Desulfurococcus amylolyticus drives extensive unwinding of closed circular DNA at high temperature (1991), J. Biol. Chem., 266, 12321-12328.
[Li 2011] Li, X.; Guo, L.; Deng, L.; Feng, D.; Ren, Y.; Chu, Y.; She, Q.; Huang, L. Deletion of the topoisomerase III gene in the hyperthermophilic archaeon Sulfolobus islandicus results in slow growth and defects in cell cycle control (2011), J. Genet. Genomics, 38, 253-259.
[Hansen 2006] Hansen, G.; Harrenga, A.; Wieland, B.; Schomburg, D.; Reinemer, P. Crystal structure of full length topoisomerase I from Thermotoga maritima (2006), J. Mol. Biol., 358, 1328-1340.
[Viard 2001] Viard, T.; Lamour, V.; Duguet, M.; Bouthier de la Tour, C. Hyperthermophilic topoisomerase I from Thermotoga maritima A very efficient enzyme that functions independently of zinc binding (2001), J. Biol. Chem., 276, 46495-46503 .
[Sirikantaramas 2015] Sirikantaramas, S.; Meeprasert, A.; Rungrotmongkol, T.; Fuji, H.; Hoshino, T.; Sudo, H.; Yamazaki, M.; Saito, K. Structural insight of DNA topoisomerases I from camptothecin-producing plants revealed by molecular dynamics simulations (2015), Phytochemistry, 113, 50-56 .
[Garcia 2018] Garcia, M.T.; Carreno, D.; Tirado-Velez, J.M.; Ferrandiz, M.J.; Rodrigues, L.; Gracia, B.; Amblar, M.; Ainsa, J.A.; de la Campa, A.G. Boldine-derived alkaloids inhibit the activity of DNA topoisomerase I and growth of Mycobacterium tuberculosis (2018), Front. Microbiol., 9, 1659.